EC 2.1.1.114: polyprenyldihydroxybenzoate methyltransferase (BRENDA)
Reaction: S-adenosyl-L-methionine + 3,4-dihydroxy-5-all-trans-polyprenylbenzoate = S-adenosyl-L-homocysteine + 3-methoxy-4-hydroxy-5-all-trans-polyprenylbenzoate
Class: Transferases > Transferring one-carbon groups > Methyltransferases
Synonyms: 3,4-dihydroxy-5-hexaprenylbenzoate methyltransferase, AtCOQ3, COQ-3, COQ3, Coq3 O-methyltransferase, Coq3p, DHHB methyltransferase, DHHB-MTase, dihydroxyhexaprenylbenzoate methyltransferase, UbiG
KEGG pathways: Biosynthesis of secondary metabolites; Ubiquinone and other terpenoid-quinone biosynthesis
MetaCyc pathways: ubiquinol-10 biosynthesis (late decarboxylation); ubiquinol-6 biosynthesis (late decarboxylation); ubiquinol-6 biosynthesis from 4-aminobenzoate (yeast); ubiquinol-7 biosynthesis (late decarboxylation); ubiquinol-8 biosynthesis (late decarboxylation); ubiquinol-9 biosynthesis (late decarboxylation)

Protein:
- Homo sapiens, Caenorhabditis elegans, Caenorhabditis elegans N2 [Zhu 2015, Gomez 2012]
- COQ3 (O49354); Arabidopsis thaliana [Avelange-Macheral 1998]
- COQ3 (P27680); Saccharomyces cerevisiae [Clarke 1991, Poon 1999, Marbois 2005]
- Coq3 (Q63159); Rattus norvegicus [Poon 1999, Marbois 1994, Nam 2017]
- COQ3 (Q9NZJ6); Homo sapiens [Jonassen 2000]
- ubiG (P17993); Escherichia coli [Zhu 2015]

Natural substrates and products:
- S-adenosyl-L-methionine + 3,4-dihydroxy-5-all-trans-hexaprenylbenzoate -> S-adenosyl-L-homocysteine + 5-all-trans-hexaprenyl-4-hydroxy-3-methoxybenzoate; Saccharomyces cerevisiae [Clarke 1991]
- S-adenosyl-L-methionine + 3,4-dihydroxy-5-all-trans-polyprenylbenzoate -> S-adenosyl-L-homocysteine + 3-methoxy-4-hydroxy-5-all-trans-polyprenylbenzoate; Homo sapiens, Escherichia coli, Caenorhabditis elegans, Caenorhabditis elegans N2 [Zhu 2015, Gomez 2012]
- S-adenosyl-L-methionine + 3,4-dihydroxy-5-hexaprenylbenzoate -> S-adenosyl-L-homocysteine + 3-methoxy-4-hydroxy-5-hexaprenylbenzoate (the enzyme catalyzes two methylation steps in the biosynthesis of ubiquinone-6, 1. the methylation of 3,4-dihydroxy-5-hexaprenylbenzoate and 2. the methylation of 3-demethylubiquinol-6 (this reaction is classified as EC 2.1.1.64)); Saccharomyces cerevisiae [Poon 1999]
- S-adenosyl-L-methionine + 3,4-dihydroxy-5-octaprenylbenzoate -> S-adenosyl-L-homocysteine + 4-hydroxy-3-methoxy-5-octaprenylbenzoate (the enzyme catalyzes two methylation steps in the biosynthesis of ubiquinone-8, 1. the methylation of 3,4-dihydroxy-5-octaprenylbenzoate and 2. the methylation of 3-demethylubiquinol-8 (this reaction is classified as EC 2.1.1.64)); Rattus norvegicus [Poon 1999]
- S-adenosyl-L-methionine + 5-all-trans-decaprenyl-3,4-dihydroxybenzoate -> S-adenosyl-L-homocysteine + 5-all-trans-decaprenyl-4-hydroxy-3-methoxybenzoate (the enzyme catalyzes two methylation steps in the biosynthesis of ubiquinone-10, 1. the methylation of 5-all-trans-decaprenyl-3,4-dihydroxybenzoate and 2. the methylation of 3-demethylubiquinol-10 (this reaction is classified as EC 2.1.1.64)); Homo sapiens [Jonassen 2000]

Substrates and products:
- wide substrate specificity. The enzyme methylates both eukaryotic substrates demethylubiquinol-3 (this activity is classified as EC 2.1.1.64) and 3,4-dihydroxy-5-farnesylbenzoic acid and the distinct prokaryotic substrate 3-((2E,6E)-farnesyl)benzene-1,2-diol; Homo sapiens [Jonassen 2000]
- S-adenosyl-L-methionine + 3,4-dihydroxy-5-((2E,6E)-farnesyl)benzoate -> S-adenosyl-L-homocysteine + 5-((2E,6E)-farnesyl)-4-hydroxy-3-methoxybenzoate; Rattus norvegicus [Poon 1999]
- S-adenosyl-L-methionine + 3,4-dihydroxy-5-(2E,6E)-farnesylbenzoate -> S-adenosyl-L-homocysteine + 3-methoxy-4-hydroxy-5-farnesylbenzoate; Saccharomyces cerevisiae [Poon 1999]
- S-adenosyl-L-methionine + 3,4-dihydroxy-5-(2E,6E)-farnesylbenzoate -> S-adenosyl-L-homocysteine + 5-(2E,6E)-farnesyl-4-hydroxy-3-methoxybenzoate (in vitro assay); Homo sapiens [Jonassen 2000]
- S-adenosyl-L-methionine + 3,4-dihydroxy-5-all-trans-hexaprenylbenzoate -> S-adenosyl-L-homocysteine + 5-all-trans-hexaprenyl-4-hydroxy-3-methoxybenzoate (3,4-dihydroxy-5-all-trans-hexaprenylbenzoate is an intermediate in biosynthesis of ubiquinone-6 in Saccharomyces cerevisiae (that is methylated by the yeast enzyme CoQ3 to 4-hydroxy-3-methoxy-5-hexaprenylbenzoate). When expressed in multicopy, the human construct rescues the growth of a yeast coq3 null mutant on a nonfermentable carbon source and restores coenzyme Q biosynthesis, although at lower levels than that of wild type yeast); Homo sapiens [Jonassen 2000]

Function:
- malfunction (a deletion mutant shows arrested development and is sterile when fed the coenzyme Q-deficient Escherichia coli strain GD1); Caenorhabditis elegans [Gomez 2012]
- malfunction (deletion mutants are sterile and show arrested development when fed the coenzyme Q-deficient Escherichia coli strain GD1); Caenorhabditis elegans [Gomez 2012]
- physiological function (the primary role of the enzyme is to serve as an electron carrier in the respiratory electron transport chain in the mitochondrial inner membrane); Homo sapiens [Zhu 2015]
- physiological function (the primary role of the enzyme is to serve as an electron carrier in the respiratory electron transport chain in the plasma membrane); Escherichia coli [Zhu 2015]

Localisation:
- mitochondrial membrane; Homo sapiens [Zhu 2015]
- mitochondrion; Rattus norvegicus [Nam 2017]
- mitochondrion (the Coq3 polypeptide is peripherally associated with the matrix side of the inner membrane of yeast mitochondria); Saccharomyces cerevisiae [Poon 1999]
- plasma membrane; Escherichia coli [Zhu 2015]

Source tissue:
- heart; Homo sapiens [Jonassen 2000]

Subunits:
- x * 40998, calculated from sequence; Homo sapiens [Jonassen 2000]
- monomer (x-ray crystallography); Escherichia coli [Zhu 2015]
- More Coq3 and Coq4 are members of a ubiquinone-biosynthetic Coq polypeptide complex; Saccharomyces cerevisiae [Marbois 2005]

Molecular weight:
- 40998 Da (x * 40998, calculated from sequence); Homo sapiens [Jonassen 2000]

pH optimum:
- 7 (assay at); Saccharomyces cerevisiae, Rattus norvegicus [Poon 1999]

Cloning:
- AtCOQ3 is able to restore the respiration ability and ubiquinone synthesis of the coq3 deletion mutant of Saccharomyces cerevisiae; Arabidopsis thaliana [Avelange-Macheral 1998]
- expressed in an Escherichia coli ubiG mutant; Caenorhabditis elegans [Gomez 2012]
- expressed in Escherichia coli BL21(DE3) cells; Homo sapiens, Escherichia coli [Zhu 2015]
- rat COQ3 gene restores O-methyltransferase activity in coq3 null mutant yeast; Rattus norvegicus [Poon 1999]
- the rescue of the yeast coq3 mutant by the rat homologue suggests that yeast and rat synthesize ubiquinone via the same early steps in this pathway; Rattus norvegicus [Marbois 1994]
- when expressed in multicopy, the human construct rescues the growth of a yeast coq3 null mutant on a nonfermentable carbon source and restores coenzyme Q biosynthesis, although at lower levels than that of wild type yeast; Homo sapiens [Jonassen 2000]

Purification:
- Ni-NTA column chromatography and Superdex 200 gel filtration; Homo sapiens, Escherichia coli [Zhu 2015]

Application:
- medicine (the levels of SAM-dependent methyltransferases Coq3 and Coq5 are decreased in the myocardial infarction groups. In addition, short-chain (C3) and medium-chain (C4-C12) acylcarnitine levels gradually decrease, whereas long-chain acylcarnitine (C14-18) levels increase in myocardial infarction); Rattus norvegicus [Nam 2017]

Names used:
- 3,4-dihydroxy-5-hexaprenylbenzoate methyltransferase; Saccharomyces cerevisiae, Arabidopsis thaliana, Rattus norvegicus [Clarke 1991, Avelange-Macheral 1998, Marbois 1994]
- AtCOQ3; Arabidopsis thaliana [Avelange-Macheral 1998]
- COQ-3; Caenorhabditis elegans [Gomez 2012]
- COQ3; Saccharomyces cerevisiae, Homo sapiens, Rattus norvegicus [Clarke 1991, Jonassen 2000, Marbois 1994, Marbois 2005, Zhu 2015]
- Coq3 O-methyltransferase; Homo sapiens [Jonassen 2000]
- Coq3p; Saccharomyces cerevisiae, Rattus norvegicus [Poon 1999]
- DHHB methyltransferase; Saccharomyces cerevisiae, Arabidopsis thaliana [Clarke 1991, Avelange-Macheral 1998]
- DHHB-MTase; Rattus norvegicus [Marbois 1994]
- UbiG; Escherichia coli [Zhu 2015]
- ubiquinone biosynthesis O-methyltransferase; Rattus norvegicus [Nam 2017]

References:
[Clarke 1991] Clarke, C.F.; Williams, W.; Teruya, J.H. Ubiquinone biosynthesis in Saccharomyces cerevisae. Isolation and sequence of COQ3 the 3,4-dihydroxy-5-hexaprenylbenzoate methyltransferase gene (1991), J. Biol. Chem., 266, 16636-16644.
[Avelange-Macheral 1998] Avelange-Macheral, M.H.; Joyard, J. Cloning and functional expression of AtCOQ3, the Arabidopsis homologue of the yeast COQ3 gene, encoding a methyltransferase from the plant mitochondria involved in ubiquinone biosynthesis (1998), Plant J., 14, 203-213.
[Poon 1999] Poon, W.W.; Barkovich, R.J.; Hsu, A.Y.; Frankel, A.; Lee, P.T.; Sheperd, J.N.; Myles, D.C.; Clarke, C.F. Yeast and rat Coq3 and Escherichia coli UbiG polypeptides catalyze both O-methyltransferase steps in coenzyme Q biosynthesis (1999), J. Biol. Chem., 274, 21665-21672.
[Jonassen 2000] Jonassen, T.; Clarke, C.F. Isolation and functional expression of human COQ3, a gene encoding a methyltransferase required for ubiquinone biosynthesis (2000), J. Biol. Chem., 275, 12381-12387.
[Marbois 1994] Marbois, B.N.; Hsu, A.; Pillai, R.; Colicelli, J.; Clarke, C.F. Cloning of a rat cDNA encoding dihydroxypolyprenylbenzoate methyltransferase by functional complementation of a Saccharomyces cerevisiae mutant deficient in ubiquinone biosynthesis (1994), Gene, 138, 213-217.
[Marbois 2005] Marbois, B.; Gin, P.; Faull, K.F.; Poon, W.W. Lee, P.T.; Strahan, J.; Shepherd, J.N., Clarke, C.F.: Coq3 and Coq4 define a polypeptide complex in yeast mitochondria for the biosynthesis of coenzyme Q (2005), J. Biol. Chem., 280, 20231-20238.
[Zhu 2015] Zhu, Y.; Wu, B.; Zhang, X.; Fan, X.; Niu, L.; Li, X.; Wang, J.; Teng, M. Structural and biochemical studies reveal UbiG/Coq3 as a class of novel membrane-binding proteins (2015), Biochem. J., 470, 105-114.
[Gomez 2012] Gomez, F.; Saiki, R.; Chin, R.; Srinivasan, C.; Clarke, C.F. Restoring de novo coenzyme Q biosynthesis in Caenorhabditis elegans coq-3 mutants yields profound rescue compared to exogenous coenzyme Q supplementation (2012), Gene, 506, 106-116.
[Nam 2017] Nam, M.; Jung, Y.; Ryu, D.; Hwang, G. A metabolomics-driven approach reveals metabolic responses and mechanisms in the rat heart following myocardial infarction (2017), Int. J. Cardiol., 227, 239-246 .